Left side:
- L-valine [L-valine zwitterion] (inside): CHEBI:57762; formula C5H11NO2, charge 0; SMILES CC(C)[C@H]([NH3+])C(=O)[O-]
- Na(+) [sodium(1+)] (inside): CHEBI:29101; formula Na, charge 1; SMILES [Na+]
Right side:
- L-valine [L-valine zwitterion] (outside): CHEBI:57762; formula C5H11NO2, charge 0; SMILES CC(C)[C@H]([NH3+])C(=O)[O-]
- Na(+) [sodium(1+)] (outside): CHEBI:29101; formula Na, charge 1; SMILES [Na+]
Reaction SMILES (left to right): CC(C)[C@H]([NH3+])C(=O)[O-].[Na+]>>CC(C)[C@H]([NH3+])C(=O)[O-].[Na+]
Status: approved, transport across a membrane, chemically balanced.

Enzymes curated in Swiss-Prot (9 proteins, 5 organisms):
- Homo sapiens (Human): SLC6A19, Sodium-dependent neutral amino acid transporter B(0)AT1 (Q695T7; experimental; PMID:15286787); SLC6A15, Sodium-dependent neutral amino acid transporter B(0)AT2 (Q9H2J7; experimental; PMID:16226721)
- Mus musculus (Mouse): Slc6a15, Sodium-dependent neutral amino acid transporter B(0)AT2 (Q8BG16; experimental; PMID:16185194); Slc6a19, Sodium-dependent neutral amino acid transporter B(0)AT1 (Q9D687; by similarity)
- Bos taurus (Bovine): SLC6A15, Sodium-dependent neutral amino acid transporter B(0)AT2 (Q9XS59; by similarity)
- Pongo abelii (Sumatran orangutan) (Pongo pygmaeus abelii): SLC6A19, Sodium-dependent neutral amino acid transporter B(0)AT1 (Q5R6J1; by similarity); SLC6A15, Sodium-dependent neutral amino acid transporter B(0)AT2 (Q5R9C2; by similarity)
- Rattus norvegicus (Rat): Slc6a15, Sodium-dependent neutral amino acid transporter B(0)AT2 (Q08469; by similarity); Slc6a19, Sodium-dependent neutral amino acid transporter B(0)AT1 (Q2A865; by similarity)

Literature: PMID:16226721, PMID:16185194, PMID:15286787

These participants make up RHEA:29267: L-valine(in) + Na(+)(in) = L-valine(out) + Na(+)(out)
Cross-references: Reactome R-HSA-352059.3; Reactome R-HSA-375473.3; EcoCyc TRANS-RXN-126A; MetaCyc TRANS-RXN-126A
